# Mdm4 (MDM4 regulator of p53)

Organism: Mus musculus
Source: TRRUST v2
Content: regulatory links found by sentence-based text mining and checked by hand

Repressed targets (1):
- Trp53 (transformation related protein 53): PMID 14712235, 16492744, 17533180, 19371999, 23474762, 11528400, 16227609, 17875722, 19910468
